EC 2.7.1.201: protein-Npi-phosphohistidine-trehalose phosphotransferase (BRENDA)
Reaction: [protein]-Npi-phospho-L-histidine + alpha,alpha-trehalose[side 1] = [protein]-L-histidine + alpha,alpha-trehalose 6-phosphate[side 2]
Class: Transferases > Transferring phosphorus-containing groups > Phosphotransferases with an alcohol group as acceptor
Synonyms: EIITre, enzyme IITre, IIBCTre, IITre, treB, trehalose phosphotransferase system, trehalose PTS permease, trehalose PTS transporter, trehalose(maltose)-specific PTS system components IIBC, trehalose-specific enzyme EIICBTre, trehalose-specific PTS enzyme II, treP
KEGG pathways: Starch and sucrose metabolism

Protein in Escherichia coli: studied in [Boos 1990]; treB (P36672) [Klein 1995]; A0A0H3F7X9 [Steen 2014]
Natural substrates and products in Escherichia coli: [protein]-Npi-phospho-L-histidine + alpha,alpha-trehalose[side 1] -> [protein]-L-histidine + alpha,alpha-trehalose 6-phosphate[side 2] [Boos 1990, Steen 2014]; [protein]-Npi-phospho-L-histidine + alpha,alpha-trehalose[side 1] -> [protein]-L-histidine + alpha,alpha-trehalose 6-phosphate[side 2] (enzyme IITre-mediated phosphorylation of trehalose requires the activity of enzyme IIAGlc, a component of the major glucose transport system) [Klein 1995]
Substrates and products in Escherichia coli: the enzyme is also capable of sucrose transport [Steen 2014]
Activators (+) in Escherichia coli: trehalose (enzyme activity is induced by trehalose in the medium but not at high osmolarity) [Boos 1990]
Function in Escherichia coli: physiological function (the trehalose-specific enzyme II is required for growth of Escherichia coli strain WDELTAtreR on low sucrose) [Steen 2014]; physiological function (deletion of repressor TreR enables uptake of sucrose via TreB. Once inside the cell, this sucrose is not processed by the TreC hydrolase, nor is it sufficient for growth of the strain. Levels of cscA (invertase) transcript increase in the treR mutant relative to the wild-type strain when grown under low sucrose conditions) [Steen 2014]
Localisation in Escherichia coli: membrane [Boos 1990, Klein 1995, Steen 2014]
Post-translational modification in Escherichia coli: phosphoprotein [Steen 2014]
Subunits in Escherichia coli: x * 42000, SDS-PAGE [Klein 1995]; x * 52308, calculated from amino acid sequence [Klein 1995]
Molecular weight in Escherichia coli: 42000 Da (x * 42000, SDS-PAGE) [Klein 1995]; 52308 Da (x * 52308, calculated from amino acid sequence) [Klein 1995]
Names used in Escherichia coli: EIITre [Boos 1990]; IITre [Boos 1990]; treB [Boos 1990, Klein 1995, Steen 2014]; enzyme IITre [Klein 1995]; trehalose phosphotransferase system [Steen 2014]; trehalose PTS transporter [Steen 2014]; trehalose(maltose)-specific PTS system components IIBC [Steen 2014]; trehalose-specific enzyme EIICBTre [Steen 2014]

Protein in Spiroplasma citri: studied in [Andre 2003]
Natural substrates and products in Spiroplasma citri: [protein]-Npi-phospho-L-histidine + alpha,alpha-trehalose[side 1] -> [protein]-L-histidine + alpha,alpha-trehalose 6-phosphate[side 2] [Andre 2003]
Localisation in Spiroplasma citri: membrane [Andre 2003]
Names used in Spiroplasma citri: EIITre [Andre 2003]; IIBCTre [Andre 2003]; treB [Andre 2003]; trehalose PTS permease [Andre 2003]; trehalose-specific PTS enzyme II [Andre 2003]; treP [Andre 2003]

Protein in no activity in Salmonella typhimurium: studied in [Postma 1986]

Protein in Escherichia coli DSM 1116: A0A0H3F7X9 [Steen 2014]

References:
[Postma 1986] Postma, P.W.; Keizer, H.G.; Koolwijk, P. Transport of trehalose in Salmonella typhimurium (1986), J. Bacteriol., 168, 1107-1111.
[Boos 1990] Boos, W.; Ehmann, U.; Forkl, H.; Klein, W.; Rimmele, M.; Postma, P. Trehalose transport and metabolism in Escherichia coli (1990), J. Bacteriol., 172, 3450-3461.
[Klein 1995] Klein, W.; Horlacher, R.; Boos, W. Molecular analysis of treB encoding the Escherichia coli enzyme II specific for trehalose (1995), J. Bacteriol., 177, 4043-4052.
[Andre 2003] Andre, A.; Maccheroni, W.; Doignon, F.; Garnier, M.; Renaudin, J. Glucose and trehalose PTS permeases of Spiroplasma citri probably share a single IIA domain, enabling the spiroplasma to adapt quickly to carbohydrate changes in its environment (2003), Microbiology, 149, 2687-2696.
[Steen 2014] Steen, J.A.; Bohlke, N.; Vickers, C.E.; Nielsen, L.K. The trehalose phosphotransferase system (PTS) in E. coli W can transport low levels of sucrose that are sufficient to facilitate induction of the csc sucrose catabolism operon (2014), PLoS ONE, 9, e88688.